# CHEBI:166824+CHEBI:53000+HLA-DQB2+HLA-DRA
Organism: Homo sapiens
Identifier: complex of CHEBI:166824_CHEBI:53000_P01903_P05538

Regulation collected from pathway and interaction resources:
- LAG3 (Lymphocyte activation gene 3 protein) inhibits CHEBI:166824+CHEBI:53000+HLA-DQB2+HLA-DRA [SIGNOR; PMID 35413245]